Rupatadine H1-Antihistamine Action (SMP0060235, PW061185)

Organism: Homo sapiens
Category: Metabolite Pathway / Drug Action

Steps:
1. Transport: Calcium [Endoplasmic Reticulum] => Calcium [Cytoplasm]; transporter: Inositol 1,4,5-trisphosphate receptor type 1 (ITPR1)
2. Histamine H1 receptor (Homo sapiens)_Gαq (Homo sapiens)_Guanosine diphosphate_Gβγ (Homo sapiens) (HRH1, GNAQ, GNB1, GNG2) => Histamine_Histamine H1 receptor (Homo sapiens) (HRH1) + Guanosine triphosphate_Gαq (Homo sapiens) (GNAQ) + Gβγ (GNB1, GNG2); in Cell Membrane
3. Water + phosphatidylinositol 4,5-bisphosphate => 1,2-diacyl-sn-glycerol + Inositol 1,4,5-trisphosphate; catalyst: 1-phosphatidylinositol 4,5-bisphosphate phosphodiesterase beta-1 (PLCB1); in Cell Membrane

Regulation:
[Guanosine triphosphate:Gαq] activates (+) Phospholipase C, beta 1
Histamine activates (+) [Histamine H1 receptor:Gαq:Guanosine diphosphate:Gβγ]
1,2-Diacyl-sn-glycerol activates (+) protein kinase C beta
Inositol 1,4,5-trisphosphate activates (+) Inositol 1,4,5-trisphosphate receptor type 1 (ITPR1)
protein kinase C beta activates (+) Nuclear factor NF-kappa-B p105 subunit (NFKB1)
Calcium activates (+) protein kinase C beta
Rupatadine inhibits (-) [Histamine:Histamine H1 receptor]

Linked pathways:
Mast Cells Release Histamine via Histamine

Proteins:
Gβ (GNB1, P62873); Protein kinase C beta type (PRKCB, P05771); Inositol 1,4,5-trisphosphate receptor type 1 (ITPR1, Q14643); Guanine nucleotide-binding protein G(q) subunit alpha (GNAQ, P50148); 1-phosphatidylinositol 4,5-bisphosphate phosphodiesterase beta-1 (PLCB1, Q9NQ66); Gγ (GNG2, P59768); Nuclear factor NF-kappa-B p105 subunit (NFKB1, P19838); Histamine H1 receptor (HRH1, P35367)

Metabolites:
1,2-diacyl-sn-glycerol; Calcium; Guanosine diphosphate; Guanosine triphosphate; Histamine; Inositol 1,4,5-trisphosphate; Rupatadine; Water; phosphatidylinositol 4,5-bisphosphate

Summary:
Rupatadine is a second-generation piperidine H1-antihistamine. H1-antihistamines interfere with the agonist action of histamine at the H1 receptor and are administered to attenuate inflammatory process in order to treat conditions such as allergic rhinitis, allergic conjunctivitis, and urticaria. Reducing the activity of the NF-κB immune response transcription factor through the phospholipase C and the phosphatidylinositol (PIP2) signalling pathways also decreases antigen presentation and the expression of pro-inflammatory cytokines, cell adhesion molecules, and chemotactic factors. Furthermore, lowering calcium ion concentration leads to increased mast cell stability which reduces further histamine release. First-generation antihistamines readily cross the blood-brain barrier and cause sedation and other adverse central nervous system (CNS) effects (e.g. nervousness and insomnia). Second-generation antihistamines are more selective for H1-receptors of the peripheral nervous system (PNS) and do not cross the blood-brain barrier. Consequently, these newer drugs elicit fewer adverse drug reactions.

References:
PMID 22035879, PMID 7913608, PMID 2174351, PMID 17020424, PMID 11118617, PMID 10760467, PMID 9628581, PMID 27108799, PMID 3095147, PMID 16710414, PMID 10833460, PMID 17974005